An enzyme

Reaction
D-glycerate + NAD(P)+ + CO2 = 2-hydroxy-3-oxosuccinate + NAD(P)H + 2 H+

Reactions in KEGG
D-Glycerate + NAD+ + CO2 <=> 2-Hydroxy-3-oxosuccinate + NADH + H+ (R01749)
D-Glycerate + NADP+ + CO2 <=> 2-Hydroxy-3-oxosuccinate + NADPH + H+ (R01750)

Substrates
D-glycerate; NAD+; NADP+; CO2

Products
2-hydroxy-3-oxosuccinate; NADH; NADPH; H+

Pathways
Glyoxylate and dicarboxylate metabolism (map00630)
Metabolic pathways (map01100)

The enzyme described above: oxaloglycolate reductase (decarboxylating)
EC 1.1.1.92
Class: Oxidoreductases > Acting on the CH-OH group of donors > With NAD+ or NADP+ as acceptor
Systematic name: D-glycerate:NAD(P)+ oxidoreductase (carboxylating)

Comment
Also reduces hydroxypyruvate to D-glycerate and glyoxylate to glycolate.

History
EC 1.1.1.92 created 1972

References
Kohn LD and Jakoby WB. Tartaric acid metabolism. VI. Crystalline oxaloglycolate reductive decarboxylase. J Biol Chem 243:2486-93 (1968) PMID:4385076
